SynGO synapse annotation of Gabra2
GO-CAM causal activity model. Organism: Rattus norvegicus.
Rationale: Immuno EM for GABAA alpha 2 in HC pyramidal cells. Experimental description: hree adult male Wistar rats (" 150 g; animal codes: 2/59/99, 9/61/ 99, 2/61/99) obtained from Charles River, UK, were anaesthetized with Sagatal (pentobarbitone sodium, 220 mg/kg i.p.) and perfused through the heart with 0.9% NaCl followed by oxative containing 4% paraformaldehyde, 0.05% glutaraldehyde, and " 0.2% picric acid in 0.1 M phosphate buffer (PB; pH = 7.4) for 20±25 min.

Annotated activities:
1. activity of Gabra2 [electron microscopy, immunodetection assay: PMID 11168550]
   occurs in: postsynaptic specialization membrane (part of GABA-ergic synapse (part of hippocampal formation)) [PMID 11168550]

Gene products: Gabra2